Organism: Homo sapiens

Regulation collected from pathway and interaction resources:
1. FOXP3 (Forkhead box protein P3) regulates transcription of [this gene product] [HTRIdb; PMID 20554955]

Intercellular roles and location: plasma membrane, receptor

Target: TRBV6-1
Identifier: A0A0K0K1D8
Protein name: T cell receptor beta variable 6-1